3beta-hydroxy-4alpha-carboxy-sterols (cpd36842) in ModelSEED biochemistry

formula C20H30O3R, charge -1; SMILES *C1CCC2C3CCC4[C@H](C(=O)[O-])[C@@H](O)CCC4(C)C3CCC12C

Synonyms: 3beta-hydroxy-4alpha-carboxylato steroid; 3beta-hydroxy-4alpha-carboxylato steroids; 3beta-hydroxy-4alpha-carboxylato-steroid; 3beta-hydroxy-4alpha-carboxylato-steroids; 3beta-hydroxysteroid-4alpha-carboxylates; a 3beta-hydroxy-4alpha-carboxysteroid; a 3beta-hydroxysteroid-4alpha-carboxylate

MetaCyc 3beta-hydroxy-4alpha-carboxy-sterols; ChEBI 136966

Consumed in:
- NAD-P-OR-NOP + 3beta-hydroxy-4alpha-carboxy-sterols <=> CO2 + 3-Oxosteroids + NADH-P-OR-NOP (rxn43013)
- NADP + 3beta-hydroxy-4alpha-carboxy-sterols <=> NADPH + CO2 + 3-Oxosteroids (rxn50313)
- NAD + 3beta-hydroxy-4alpha-carboxy-sterols <=> NADH + CO2 + 3-Oxosteroids (rxn50314)